Regulon: LexA regulon
Species: Oceanobacillus iheyensis HTE831
Database: RegPrecise 3
Biological process: SOS response
Effector: DNA damage
Regulator family: LexA
Regulator locus tag: OB1669
Regulog: LexA - Bacillales
Regulator type: Transcription factor
Regulation mode: repressor
Size: 24 genes in 11 operons
Method: comparative genomics reconstruction; positions are relative to the first gene's start codon

Regulated operons:
Operon yqhH-yqhG
  Site: AaGAACAaATaTTtGc at -287 (score 4.4)
  yqhH (OB1905): Uncharacterized ATP-dependent helicase YqhH, SNF2 family
  yqhG (OB1906): Hypothetical protein
Operon yneB-ynzC-tkt-yneE-OB1674-OB1675-yneF
  Sites: GCAAACACTCGTTCTA at -227 (score 3.9); AAGATCATATGTTCGG at -198 (score 4.6); AAGAACAATTGTTCTG at -163 (score 4.7)
  yneB (OB1670): Site-specific recombinase, DNA invertase
  ynzC (OB1671): Hypothetical protein
  tkt (OB1672): Transketolase (EC 2.2.1.1)
  yneE (OB1673): Hypothetical protein
  OB1674: Hypothetical protein
  OB1675: Methyl-accepting chemotaxis protein
  yneF (OB1676): Hypothetical protein
Operon yhjD
  Site: ACGAACATATGATCTG at -34 (score 4.5)
  yhjD (OB1178): Hypothetical protein
Operon xkdA
  Sites: TCAAATCAATGTTAGT at -435 (score 4); CAGAACATACGTTCTC at -31 (score 4.8)
  xkdA (OB0206): Phage-like element PBSX protein xkdA
Operon uvrB-uvrA
  Site: ACGAATACTTGTTCGT at -70 (score 4.7)
  uvrB (OB2488): Excinuclease ABC subunit B
  uvrA (OB2487): Excinuclease ABC subunit A
Operon recA
  Site: AAGAACATCCATTCGT at -82 (score 4.4)
  recA (OB1624): Recombination protein A
Operon parE-parC
  Site: AAGAACAGTTGTTCTA at -57 (score 4.6)
  parE (OB1693): Topoisomerase IV subunit B (EC 5.99.1.-)
  parC (OB1694): Topoisomerase IV subunit A (EC 5.99.1.-)
Operon uvrX
  Site: TAGAACATACGTTCTT at -33 (score 5.2)
  uvrX (OB1361): Putative UV-damage repair protein
Operon lexA
  Sites: CAGAACAATTGTTCTT at -142 (score 4.8); CCGAACATATGATCTT at -107 (score 4.6); TAGAACGAGTGTTTGC at -78 (score 4.2)
  lexA (OB1669): SOS-response transcriptional repressor
Operon dnaE-ytsJ
  Sites: GCGAAAAAACGTTCTT at -161 (score 4.1); CCGTATACATGTTCGT at -63 (score 4.1)
  dnaE (OB2177): DNA polymerase III alpha subunit (EC 2.7.7.7)
  ytsJ (OB2176): NADP-dependent malic enzyme (EC 1.1.1.40)
Operon yhjE-sipV-addB-addA
  Site: CAGATCATATGTTCGT at -166 (score 4.7)
  yhjE (OB1179): Alkaline phosphatase like protein
  sipV (OB1180): Signal peptidase I (EC 3.4.21.89)
  addB (OB1181): ATP-dependent deoxyribonuclease (subunit B)
  addA (OB1182): ATP-dependent deoxyribonuclease (subunit A)
